# Poxviridae nucleoside triphosphatase I
KEGG ortholog K21517
Symbol: NPH1
EC: 3.6.1.15

Functional classification
* KEGG Orthology (KO) > Brite Hierarchies > Viral protein families > Viral proteins
* Enzymes > 3. Hydrolases > 3.6  Acting on acid anhydrides > 3.6.1  In phosphorus-containing anhydrides > 3.6.1.15  nucleoside-triphosphate phosphatase
* Viral proteins > dsDNA viruses > Poxviridae

Cross-references
* GO: 0017111

References
* Deng L and Shuman S. Vaccinia NPH-I, a DExH-box ATPase, is the energy coupling factor for mRNA transcription termination. Genes Dev 12:538-46 (1998) PMID:9472022
* Mohamed MR and Niles EG. The viral RNA polymerase H4L subunit is required for Vaccinia virus early gene transcription termination. J Biol Chem 276:20758-65 (2001) doi:10.1074/jbc.M101641200
